EC 1.11.1.11: L-ascorbate peroxidase (BRENDA) (part 10 of 11)
Reaction: 2 L-ascorbate +

Cloning:
- APX is comprised of different isoenzymes, which are encoded by a multi-gene family APX1 DNA and amino acid sequence analysis, sequence comparisons and phylogenetic analysis and tree, conserved cis-regulatory elements in the promoters of the APX isozyme, transcriptional profiles of the rice isozymes, overview; Oryza sativa Japonica Group [Wu 2019]
- APX is comprised of different isoenzymes, which are encoded by a multi-gene family, APX2 DNA and amino acid sequence analysis, sequence comparisons and phylogenetic analysis and tree, conserved cis-regulatory elements in the promoters of the APX isozyme, transcriptional profiles of the rice isozymes, overview; Oryza sativa Japonica Group [Wu 2019]
- APX is comprised of different isoenzymes, which are encoded by a multi-gene family, APX3 DNA and amino acid sequence analysis, sequence comparisons and phylogenetic analysis and tree, conserved cis-regulatory elements in the promoters of the APX isozyme, transcriptional profiles of the rice isozymes, overview; Oryza sativa Japonica Group [Wu 2019]
- APX is comprised of different isoenzymes, which are encoded by a multi-gene family, APX4 DNA and amino acid sequence analysis, sequence comparisons and phylogenetic analysis and tree, conserved cis-regulatory elements in the promoters of the APX isozyme, transcriptional profiles of the rice isozymes, overview; Oryza sativa Japonica Group [Wu 2019]
- APX is comprised of different isoenzymes, which are encoded by a multi-gene family, APX5 DNA and amino acid sequence analysis, sequence comparisons and phylogenetic analysis and tree, conserved cis-regulatory elements in the promoters of the APX isozyme, transcriptional profiles of the rice isozymes, overview; Oryza sativa Japonica Group [Wu 2019]
- APX is comprised of different isoenzymes, which are encoded by a multi-gene family, APX6 DNA and amino acid sequence analysis, sequence comparisons and phylogenetic analysis and tree, conserved cis-regulatory elements in the promoters of the APX isozyme, transcriptional profiles of the rice isozymes, overview; Oryza sativa Japonica Group [Wu 2019]
- APX is comprised of different isoenzymes, which are encoded by a multi-gene family, APX7 DNA and amino acid sequence analysis, sequence comparisons and phylogenetic analysis and tree, conserved cis-regulatory elements in the promoters of the APX isozyme, transcriptional profiles of the rice isozymes, overview; Oryza sativa Japonica Group [Wu 2019]
- APX is comprised of different isoenzymes, which are encoded by a multi-gene family, APX8 DNA and amino acid sequence analysis, sequence comparisons and phylogenetic analysis and tree, conserved cis-regulatory elements in the promoters of the APX isozyme, transcriptional profiles of the rice isozymes, overview; Oryza sativa Japonica Group [Wu 2019]
- cotransformation of a soybean cDNA library and the Bax gene into yeast cells, screening for expressed genes that prevent Bax-induced apoptosis, the soybean ascorbate peroxidase inhibits the generation of reactive oxygen species by Bax, which in turn suppresses Bax-induced cell death in yeast; Glycine max [Moon 2002]
- DNA and amino acid sequence analysis, sequence comparisons and phylogenetic analysis and tree, conserved cis-regulatory elements in the promoters of the APX isozyme, overview; Populus trichocarpa, Arabidopsis thaliana, Physcomitrium patens [Wu 2019]
- enzyme expression analysis, phylogenetic analysis and tree; Leptomonas seymouri, Euglena gracilis, Crithidia thermophila, Novymonas esmeraldas [Skodova-Sverakova 2020]
- enzyme expression analysis, phylogenetic analysis and tree, in Blastocrithidia sp. P57 very low APX activity is detected, despite the fact that the species apparently lacks the corresponding gene; Blastochritidia sp. P57 [Skodova-Sverakova 2020]
- enzyme expression analysis, phylogenetic analysis and tree, in Rhynchopus humris very low APX activity is detected, despite the fact that the species apparently lacks the corresponding gene; Rhynchopus humris [Skodova-Sverakova 2020]
- enzyme PtotAPX expression analysis in callus cultures, recombinant expression of GFP-tagged enzyme in tobacco plants, localization to the chloroplasts; Populus tomentosa [Li 2021]
- expressed in Escherichia coli strain BL21 Star; Euglena gracilis [Ishikawa 2010]
- expression as a fusion product with the Escherichia coli maltose-binding protein; Pisum sativum [Patterson 1994]
- expression in Escherichia coli; Glycine max, Galdieria partita, Populus tomentosa, Eleusine coracana [Jones 1998, Kitajima 2002, Lu 2007a, Bhatt 2013]
- expression in Escherichia coli of two soybean ascorbate peroxidase cDNAs; Glycine max [Caldwell 1998]
- expression in Escherichia coli, most of the enzyme produced is present in the apo-form, without heme; Glycine max [Dalton 1996]
- expression in Escherichia coli, the presence of 3% NaCl as well as beta-D-thiogalactopyranoside is needed for the expression; Chlamydomonas sp. [Takeda 2000]
- expression in Escherichia coli. Expression of holo enzyme depends on the simultaneous production of protein and heme by the bacteria; Panicum virgatum [Kovacs 2013]
- expression in Saccharomyces cerevisiae; Citrus limon [Dai 2012]
- expression of an epitope-tagged form of the enzyme in Trypanosoma cruzi; Trypanosoma cruzi [Wilkinson 2002]
- full length AtstAPX is cloned into the pPZP221 binary vector, introduced into Arabidopsis thaliana by the floral dip method using Agrobacterium tumefaciens strain GV3101, for the generation of antibodies into the vector pQE80L for expression in Escherichia coli cells; Arabidopsis thaliana [Hirooka 2009]
- full length CmstAPX is cloned into the pPZP221 binary vector, introduced into Arabidopsis thaliana by the floral dip method using Agrobacterium tumefaciens strain GV3101, for the generation of antibodies into the vector pQE80L for expression in Escherichia coli cells; Cyanidioschyzon merolae [Hirooka 2009]
- gee APX, DNA and amino acid sequence analysis, sequence comparisons and phylogenetic analysis and tree, conserved cis-regulatory elements in the promoters of the APX isozyme, overview; Arabidopsis thaliana [Wu 2019]
- gene AgAPX1, DNA and amino acid sequence determination and analysis, phylogenetic tree, recombinant expression in Escherichia coli strain BL21(DE3), recombinant GFP-tagged enzyme expression in onion epidermal cells for analysis of subcellular localization of AgAPX1. Overexpression of AgAPX1 in Arabidopsis thaliana positively regulates drought tolerance by regulating the stomata aperture. Net photosynthetic rate considerably decreases in the wild-type compared to transgenic lines under drought stress; Apium graveolens [Liu 2019]
- gene APX, DNA and amino acid sequence analysis, sequence comparisons and phylogenetic analysis and tree, conserved cis-regulatory elements in the promoters of the APX isozyme, overview; Chlamydomonas reinhardtii, Populus trichocarpa, Physcomitrium patens [Wu 2019]
- gene APX, DNA and amino acid sequence determination and analysis. The 1938 bp RcAPX gene encompasses 6 introns and 7 exons. The open reading frame of RcAPX is 750 bp long and encodes a 249-amino acid peptide, sequence comparisons and phylogenetic analysis and tree, quantitative real-time PCR enzyme expression analysis. Recombinant expression in Escherichia coli; Rhus chinensis [Ma 2019]
- gene APX, stable ectopic expression of His-V5-tagged or c-Myc-/GFP-tagged cAPX protein from a CMV-V5-His plasmid in mouse fibroblast-like cell line C3H10T1/2. Confirmation of cell transfection with this plasmid is performed by western blotting using anti-Myc antibody and by fluorescence microscopy. Method, overview; Cyanidioschyzon merolae [Hitomi 2020]
- gene APX1, DNA and amino acid sequence analysis, sequence comparisons and phylogenetic analysis and tree, conserved cis-regulatory elements in the promoters of the APX isozyme, overview; Arabidopsis thaliana [Wu 2019]
- gene APX1, overexpression CsAPX1 in Arabidopsis thaliana; Camellia sinensis [Li 2020]
- gene APX1, quantitative realtime-PCR isozyme expression analysis; Oryza sativa Japonica Group [Ma 2021]
- gene APX2, quantitative realtime-PCR isozyme expression analysis; Oryza sativa Japonica Group [Ma 2021]
- gene APX3, quantitative realtime-PCR isozyme expression analysis; Oryza sativa Japonica Group [Ma 2021]
- gene APX4, quantitative realtime-PCR isozyme expression analysis; Oryza sativa Japonica Group [Ma 2021]
- gene APX5, quantitative realtime-PCR isozyme expression analysis; Oryza sativa Japonica Group [Ma 2021]
- gene APX6, quantitative realtime-PCR isozyme expression analysis; Oryza sativa Japonica Group [Ma 2021]
- gene APX6, quantitative RT-PCR enzyme expression analysis, transient expression assays in Nicotiana benthamiana leaves, constitutive expression of APX6 is restricted to old and dying cells and absent in younger tissues, thus age-dependent post-transcriptional regulation of APX6. The coding sequence of APX6 is a potential target of miR398, which is a key regulator of copper redistribution; Arabidopsis thaliana [Chen 2021]
- gene APX7, quantitative realtime-PCR isozyme expression analysis; Oryza sativa Japonica Group [Ma 2021]
- gene APX8, quantitative realtime-PCR isozyme expression analysis; Oryza sativa Japonica Group [Ma 2021]
- gene AtAPX1, recombinant expression of His6-tagged enzyme in Escherichia coli strain BL21(DE3); Arabidopsis thaliana [Kaur 2021]
- gene DsAPX, DNA and amino acid sequence determination and analysis, sequence comparisons, quantitative RT-PCR enzyme expression analysis; Dicranum scoparium [Onele 2021]
- gene MaAPX1, phenotype and genotyping, DNA and amino acid sequence determination and analysis, sequence comparisons and phylogenetic analysis, quantitative RT-PCR expression analysis of MaMsrB2 and MaAPX1 genes. Recombinant expression of His-tagged wild-type and mutant enzymes in Escherichia coli strain BL21(DE3), coexpression of gene MsrB2 as His-tagged enzyme. Ectopic recombinant overexpression of MaAPX1 in Arabidopsis thaliana leading to delay of the detached leaf senescence induced by dark in Arabidopsis; Musa acuminata [Xiao 2021]
- GhAPX1 is expressed in Escherichia coli; Gossypium hirsutum [Li 2007]
- into the pBI121 binary vector for a Agrobacterium tumefaciens-mediated tobacco leaf disc transformation, a CaMV 35S promoter and a rd29A promoter driven construct is used; Populus tomentosa [Li 2009]
- into the vector pET-28a+ for the expression in Escherichia coli BL21DE3 cells, the 5'-flanking region of the PgAPX1 gene is cloned into the Topo-TA vector; Cenchrus americanus [Reddy 2009]
- into the vector pGEM-T Easy for sequencing; Solanum pennellii, Solanum lycopersicum [Najami 2008]
- into the vector pXG B2863 for transfection of Leishmania major cells; Leishmania major [Dolai 2009]
- into the vector pXG-B2863 for transfection of Leishmania major cells; Leishmania major [Dolai 2008]
- overexpression in Arabidopsis. Transgenic lines over-expressing OsAPXb show higher salt tolerance than OsAPXa transgenic lines. Overproduction of OsAPXb enhances and maintains APX activity to a much higher degree than OsAPXa in transgenic Arabidopsis during treatment with different concentrations of NaCl, enhances the active oxygen scavenging system, and protects plants from salt stress by equilibrating H2O2 metabolism; Oryza sativa [Lu 2007b]
- overexpression in Arabidopsis. Transgenic lines over-expressing OsAPXb showed higher salt tolerance than OsAPXa transgenic lines. Overproduction of OsAPXb enhances and maintains APX activity to a much higher degree than OsAPXa in transgenic Arabidopsis during treatment with different concentrations of NaCl, enhances the active oxygen scavenging system, and protects plants from salt stress by equilibrating H2O2 metabolism; Oryza sativa [Lu 2007b]
- overexpression in Escherichia coli; Avicennia marina [Kavitha 2008]
- recombinant enzyme; Pisum sativum [Lloyd Raven 2001]
- the entire and truncated versions of APX (1-140, 1-250, 140-439, 250-439 and 140-250) are cloned into pGADT7 to fuse to the GAL4 activation domain and expressed in yeast; Brassica napus [Liu 2010]
- the vector pT-7 is used, cytochrome c peroxidase, CCP, is converted into an ascorbate peroxidase, APX, by engineering the ascorbate-binding loop and critical arginine into CCP to give the CCP2APX mutant; Saccharomyces cerevisiae [Meharenna 2008]
- transgenic Arabidopsis thaliana constitutively overexpressing HvAPX1 under control of the CaMv 35S promoter; Hordeum vulgare [Xu 2008]

Purification:
- ammonium sulfate precipitation, butyl-Toyopearl column chromatography, DEAE-cellulofine column chromatography, and Sephadex G-75 gel filtration; Pallavicinia lyellii [Sajitha Rajan 2010]
- Arabidopsis thaliana leaf extracts are prepared; Hordeum vulgare [Xu 2008]
- both APX 1 and APX 2; Oryza sativa [Sharma 2004]
- Escherichia coli recombinant stromal ascorbate peroxidase is purified with a HisTrap kit, proteins are used to immunize rabbits and rats; Arabidopsis thaliana, Cyanidioschyzon merolae [Hirooka 2009]
- mitochondria are prepared and fractionated; Leishmania major [Dolai 2008]
- native enzyme 152fold from leaf juice by ultrafiltration, dialysis, and anion exchange chromatography, to homogeneity; Musa x paradisiaca [Yadav 2019]
- of recombinant enzyme 1: using column chromatography on DEAE Bio-Gel A agarose and column chromatography on Sephacryl S-300, of recombinant enzyme 2: using column chromatography on DEAE Bio-Gel A agarose, ammonium sulfate fractionation, dialysis, chromatofocusing on a polybuffer 94 exchanger and column chromatography on Sephacryl S-300; Glycine max [Caldwell 1998]
- of the native enzyme, using ammonium sulfate precipitation, column chromatography on Phenyl-Sepharose, second ammonium sulfate precipitation, and column chromatography on Superdex 200 and Q Sepharose; Chlamydomonas sp. [Takeda 2000]
- of the recombinant enzyme, using affinity chromatography on amylose colum, and column chromatography on hydroxylapatite and FFQ-Sepharose; Pisum sativum [Patterson 1994]
- partial, from whole body homogenate, using ammonium sulfate fractionation, column chromatography on Sephadex G-75 and isoelectric focusing. Second isolation of the enzyme: from regurgitant of actively feeding fifth instar organism, using centrifugation, a concentrator and isoelectric focusing; Helicoverpa zea [Mathews 1997]
- purified near homogeneity from clarified Escherichia coli lysate by passing through Ni-NTA agarose beads; Cenchrus americanus [Reddy 2009]
- recombinant enzyme from Escherichia coli strain BL21(DE3); Apium graveolens [Liu 2019]
- recombinant Escherichia coli mutants are purified by chromatography on a Sephadex G-75 column and a DEAE-Sephacel anione-exchange column; Saccharomyces cerevisiae [Meharenna 2008]
- recombinant His-tagged wild-type and mutant enzymes from Escherichia coli strain BL21(DE3) by glutathione and nickel affinity chromatography; Musa acuminata [Xiao 2021]
- recombinant His6-tagged enzyme from Escherichia coli strain BL21(DE3) by nickel affinity chromatography, tag cleavage by thrombin, ultrafiltration, and gel filtration, again followed by ultrafiltration; Arabidopsis thaliana [Kaur 2021]
- TALON metal affinity resin column chromatography; Euglena gracilis [Ishikawa 2010]
- using ammonium sulfate fractionation, column chromatography on DEAE-cellulose, and a second ammonium sulfate fractionation; Pisum sativum [Kelly 1979]
- using ammonium sulfate precipitation, dialysis and column chromatography on butyl-Toyopearl, DEAE-cellulofine and Sephadex G-75; Raphanus sativus [Ohya 1997]
- using ammonium sulfate precipitation, dialysis and column chromatography on DEAE, Sephacryl und hydroxyapatite; Glycine max [Dalton 1987]
- using Ca-phosphate gel treatment, ammonium sulfate fractionation, column chromatography on Sephadex G-100, ultrafiltration and column chromatography on DEAE-Sephadex and CM-Sephadex C-50, two forms of the enzyme, B and C, can be separated by the CM-Sephadex C-50 step; Pisum sativum [Gerbling 1984]
- using column chromatography on DEAE-Sephacel, ammonium sulfate treatment and column chromatography on butyl-Toyopearl and TSK G3000SW; Brassica rapa [Ishikawa 1996]
- using hydrophobic chromatography, separation of two isozymes: enzyme-A and enzyme-B, enzyme-B accounts for 85% of the total activity, purification of both enzymes; Galdieria partita [Sano 2001]
- using lysed mitochondria, and column chromatography on DEAE-Sephacel, Sephadex G-75, DE-52 and hydroxylapatite; Solanum tuberosum [De Leonardis 2000]
- using Ni2+-agarose affinity chromatography and gel filtration after reconstitution with hemin; Glycine max [Dalton 1996]
- using ultra centrifugation, column chromatography on DEAE-Sephacel, ammonium sulfate precipitation, column chromatography on phenyl Sepharose, ammonium sulfate precipitation and column chromatography on Superdex 200 and Phenyl Superose; Chlorella vulgaris [Takeda 1998]
- using ultracentrifugation, column chromatography on DEAE-cellulose, ammonium sulfate precipitation and column chromatography on Sephadex G-150, DEAE-cellulose and CM-cellulose; Euglena gracilis [Shigeoka 1980b]
- wild-type and mutant enzyme W208F expressed in Escherichia coli; Leishmania major [Yadav 2008]

Renaturation:
- the apo-recombinant protein is easily converted to the holo-recombinant form by in vitro reconstitution with hemin; Glycine max [Dalton 1996]

Application:
- agriculture (enzyme expression markedly increases in leaves of plants subjected to conditions of long-term treatment with salinity, whereas Apx transcript levels remain unaffected in detached leaves during short-term salt treatment); Beta vulgaris [Dunajska-Ordak 2013]
- agriculture (expression increases under drought stress, with maximum levels attained 5-days after imposition of stress); Eleusine coracana [Bhatt 2013]
- agriculture (the results suggest that HvAPX1 plays an important role in zinc and cadmium tolerance, and might be a candidate gene for developing high-biomass tolerant plants for phytoremediation of zinc- and cadmium-polluted environments); Hordeum vulgare [Xu 2008]
- agriculture (the transgenic plants show enhanced tolerance to oxidative stress, salt and drought, PpAPX does not play a significant role under normal growing conditions, but do ameliorate oxidative injury under abiotic stress, the Ad29 promoter shoul be used as an inducible promoter in transgenic works); Populus tomentosa [Li 2009]
- agriculture (under flooding stress, Apx enzyme activity decreases and expression is not detected in 5- and 9-day-old seedlings treated with flooding. Under drought stress Apx activity gradually increases from 5-day-old till 9-day-old seedlings. The expression of Apx also increases from 5-day-old till 9-day-old soybean seedlings. Trends in Apx expressions both in hypocotyl and root of drought treated soybean seedlings are similar); Glycine max [Kausar 2012]
- analysis (APEX2, i.e. engineered mutant K14D/W41F/E112K/A134P of APX used for biotinylation of neighboring endogenous proteins, can be applicated for effective labeling in multiple Drosophila melanogaster tissues for different subcellular compartments and maps the mitochondrial matrix proteome of Drosophila muscle in different physiological conditions); Glycine max [Chen 2015b]
- analysis (APEX2, i.e. engineered mutant K14D/W41F/E112K/A134P of APX, fused to a protein of interest covalently tags nearby proteins with biotin-phenol when H2O2 is added. High osmolarity and disruption of cell wall integrity permits live-cell biotin labeling in Schizosaccharomyces pombe and Saccharomyces cerevisiae, respectively. APEX2 permits targeted and proximity-dependent labeling of proteins); Glycine max [Hwang 2016]
- analysis (the ascorbate peroxidase procedure may be applied to ascorbate estimation in sources as black-currant juice, parsley leaf, broccoli influorescence, potato tuber, mouse liver and human urine); Pisum sativum [Kelly 1979]
- synthesis (overexpression of thylakoidal isozyme, increased resistance to the herbicide Paraquat but not to photoinhibitory treatments ot iron or copper overload. Sodium nitroprusside partially inhibits enzyme activity); Arabidopsis thaliana [Murgia 2004]

References:
[Dalton 1987] Dalton, D.A.; Hanus, F.J.; Russell, S.A.; Evans, H.J. Purification, properties, and distribution of ascorbate peroxidase in legume root nodules (1987), Plant Physiol., 83, 789-794.
[Gerbling 1984] Gerbling, K.P.; Kelly, G.J.; Fischer, K.H.; Latzko, E. Partial purification an properties of soluble ascorbate peroxidases from pea leaves (1984), J. Plant Physiol., 115, 59-67.
[Shigeoka 1980b] Shigeoka, S.; Nahana, Y.; Kitaoka, S. Purification and some properties of L-ascorbic-acid-specific peroxidase in Euglena gracilis Z (1980), Arch. Biochem. Biophys., 201, 121-127.
[Kelly 1979] Kelly, G.J.; Latzko, E. Soluble ascorbate peroxidase (1979), Naturwissenschaften, 66, 67-68.
[Patterson 1994] Patterson, W.R.; Poulos, T.L. Characterization and Crystallization of Recombinant Pea Cytosolic Ascorbate Peroxidase (1994), J. Biol. Chem., 269, 17020-17024.
[Dalton 1996] Dalton, D.A.; Diaz del Castillo, L.; Kahn, M.L.; Joyner, S.L.; Chatfield, J.M. Heterologous expression and characterization of soybean cytosolic ascorbate peroxidase (1996), Arch. Biochem. Biophys., 328, 1-8.
[Ishikawa 1996] Ishikawa, T.; Takeda, T.; Shigeoka, S. Purification and characterization of cytosolic ascorbate peroxidase from komatsuna (Brassica rapa) (1996), Plant Sci., 120, 11-18.
[Mathews 1997] Mathews, M.C.; Summers, C.B.; Felton, G.W. Ascorbate peroxidase: a novel antioxidant enzyme in insects (1997), Arch. Insect Biochem. Physiol., 34, 57-68.
[Ohya 1997] Ohya, T.; Morimura, Y.; Saji, H.; Mihara, T.; Ikawa, T. Purification and characterization of ascorbate peroxidase in roots of Japanese radish (1997), Plant Sci., 125, 137-145.
[Caldwell 1998] Caldwell, C.R.; Turano, F.J.; McMahon, M.B. Identification of two cytosolic ascorbate peroxidase cDNAs from soybean leaves and characterization of their products by functional expression in E. coli (1998), Planta, 204, 120-126.
[Takeda 1998] Takeda, T.; Yoshimura, K.; Ishikawa, T.; Shigeoka, S. Purification and characterization of ascorbate peroxidase in Chlorella vulgaris (1998), Biochimie, 80, 295-301.
[Jones 1998] Jones, D.K.; Dalton, D.A.; Rosell, F.I.; Raven, E.L. Class I heme peroxidases: characterization of soybean ascorbate peroxidase (1998), Arch. Biochem. Biophys., 360, 173-178.
[Takeda 2000] Takeda, T.; Yoshimura, K.; Yoshii, M.; Kanahoshi, H.; Miyasaka, H.; Shigeoka, S. Molecular characterization and physiological role of ascorbate peroxidase from halotolerant Chlamydomonas sp. W80 strain (2000), Arch. Biochem. Biophys., 376, 82-90.
[De Leonardis 2000] De Leonardis, S.; Dipierro, N.; Dipierro, S. Purification and characterization of an ascorbate peroxidase from potato tuber mitochondria (2000), Plant Physiol. Biochem., 38, 773-779.
[Sano 2001] Sano, S.; Ueda, M.; Kitajima, S.; Takeda, T.; Shigeoka, S.; Kurano, N.; Miyachi, S.; Miyake, C.; Yokota, A. Characterization of ascorbate peroxidases from unicellular red alga Galdieria partita (2001), Plant Cell Physiol., 42, 433-440.
[Lloyd Raven 2001] Lloyd Raven, E.; Celik, A.; Cullis, P.M.; Sangar, R.; Sutcliffe, M.J. Engineering the active site of ascorbate peroxidase (2001), Biochem. Soc. Trans., 29, 105-111.
[Moon 2002] Moon, H.; Baek, D.; Lee, B.; Prasad, D.T.; Lee, S.Y.; Cho, M.J.; Lim, C.O.; Choi, M.S.; Bahk, J.; Kim, M.O.; Hong, J.C.; Yun, D.J. Soybean ascorbate peroxidase suppresses Bax-induced apoptosis in yeast by inhibiting oxygen radical generation (2002), Biochem. Biophys. Res. Commun., 290, 457-462.
[Wilkinson 2002] Wilkinson, S.R.; Obado, S.O.; Mauricio, I.L.; Kelly, J.M. Trypanosoma cruzi expresses a plant-like ascorbate-dependent hemoperoxidase localized to the endoplasmic reticulum (2002), Proc. Natl. Acad. Sci. USA, 99, 13453-13458.
[Kitajima 2002] Kitajima, S.; Ueda, M.; Sano, S.; Miyake, C.; Kohchi, T.; Tomizawa, K.; Shigeoka, S.; Yokota, A. Stable form of ascorbate peroxidase from the red alga Galdieria partita similar to both chloroplastic and cytosolic isoforms of higher plants (2002), Biosci. Biotechnol. Biochem., 66, 2367-2375.
[Murgia 2004] Murgia, I.; Tarantino, D.; Vannini, C.; Bracale, M.; Carravieri, S.; Soave, C. Arabidopsis thaliana plants overexpressing thylakoidal ascorbate peroxidase show increased resistance to Paraquat-induced photooxidative stress and to nitric oxide-induced cell death (2004), Plant J., 38, 940-953.
[Sharma 2004] Sharma, P.; Dubey, R.S. Ascorbate peroxidase from rice seedlings: properties of enzyme isoforms, effects of stresses and protective roles of osmolytes (2004), Plant Sci., 167, 541-550.
[Yadav 2008] Yadav, R.K.; Dolai, S.; Pal, S.; Adak, S. Role of tryptophan-208 residue in cytochrome c oxidation by ascorbate peroxidase from Leishmania major-kinetic studies on Trp208Phe mutant and wild type enzyme (2008), Biochim. Biophys. Acta, 1784, 863-871.
[Lu 2007a] Lu, H.; Han, R.L.; Jiang, X.N. Heterologous expression and characterization of a proxidomal ascorbate peroxidase from Populus tomentosa (2007), Mol. Biol. Rep., 36, 21-27.
[Li 2007] Li, H.B.; Qin, Y.M.; Pang, Y.; Song, W.Q.; Mei, W.Q.; Zhu, Y.X. A cotton ascorbate peroxidase is involved in hydrogen peroxide homeostasis during fibre cell development (2007), New Phytol., 175, 462-471.
[Lu 2007b] Lu, Z.; Liu, D.; Liu, S. Two rice cytosolic ascorbate peroxidases differentially improve salt tolerance in transgenic Arabidopsis (2007), Plant Cell Rep., 26, 1909-1917.
[Kavitha 2008] Kavitha, K.; Venkataraman, G.; Parida, A. An oxidative and salinity stress induced peroxisomal ascorbate peroxidase from Avicennia marina: Molecular and functional characterization (2008), Plant Physiol. Biochem., 46, 794-804.
[Meharenna 2008] Meharenna, Y.T.; Oertel, P.; Bhaskar, B.; Poulos, T.L. Engineering ascorbate peroxidase activity into cytochrome c peroxidase (2008), Biochemistry, 47, 10324-10332.
[Xu 2008] Xu, W.; Shi, W.; Liu, F.; Ueda, A.; Takabe, T. Enhanced zinc and cadmium tolerance and accumulation in transgenic Arabidopsis plants constitutively overexpressing a barley gene (HvAPX1) that encodes a peroxisomal ascorbate peroxidase (2008), Botany, 86, 567-575.
[Dolai 2009] Dolai, S.; Yadav, R.K.; Pal, S.; Adak, S. Overexpression of mitochondrial Leishmania major ascorbate peroxidase shows enhanced tolerance to oxidative stress-induced programmed cell death and protein damage (2009), Eukaryot. Cell, 8, 1721-1731.
[Dolai 2008] Dolai, S.; Yadav, R.K.; Pal, S.; Adak, S. Leishmania major ascorbate peroxidase overexpression protects cells against reactive oxygen species-mediated cardiolipin oxidation (2008), Free Radic. Biol. Med., 45, 1520-1529.
[Reddy 2009] Reddy, R.A.; Kumar, B.; Reddy, P.S.; Mishra, R.N.; Mahanty, S.; Kaul, T.; Nair, S.; Sopory, S.K.; Reddy, M.K. Molecular cloning and characterization of genes encoding Pennisetum glaucum ascorbate peroxidase and heat-shock factor: interlinking oxidative and heat-stress responses (2009), J. Plant Physiol., 166, 1646-1659.
[Najami 2008] Najami, N.; Janda, T.; Barriah, W.; Kayam, G.; Tal, M.; Guy, M.; Volokita, M. Ascorbate peroxidase gene family in tomato: Its identification and characterization (2008), Mol. Genet. Genomics, 279, 171-182.
[Li 2009] Li, Y.; Hai, R.; Du, X.; Jiang, X.; Lu, H. Over-expression of a Populus peroxisomal ascorbate peroxidase (PpAPX) gene in tobacco plants enhances stress tolerance (2009), Plant Breed., 128, 404-410.
[Hirooka 2009] Hirooka, S.; Misumi, O.; Yoshida, M.; Mori, T.; Nishida, K.; Yagisawa, F.; Yoshida, Y.; Fujiwara, T.; Kuroiwa, H.; Kuroiwa, T. Expression of the Cyanidioschyzon merolae stromal ascorbate peroxidase in Arabidopsis thaliana enhances thermotolerance (2009), Plant Cell Rep., 28, 1881-1893.
[Liu 2010] Liu, Z.; Yue, Y.; Xiang, J.; Wang, J.; Wu, J.; Li, X.; Yang, Y. Isolation of an ascorbate peroxidase in Brassica napus and analysis of its specific interaction with ATP6 (2010), Afr. J. Biotechnol., 9, 2050-2055.
[Ishikawa 2010] Ishikawa, T.; Tajima, N.; Nishikawa, H.; Gao, Y.; Rapolu, M.; Shibata, H.; Sawa, Y.; Shigeoka, S. Euglena gracilis ascorbate peroxidase forms an intramolecular dimeric structure: its unique molecular characterization (2010), Biochem. J., 426, 125-134.
[Sajitha Rajan 2010] Sajitha Rajan, S.; Murugan, K. Purification and kinetic characterization of the liverwort Pallavicinia lyelli (Hook.) S. Gray. cytosolic ascorbate peroxidase (2010), Plant Physiol. Biochem., 48, 758-763.
[Dai 2012] Dai, Y.; Huang, C.; Wen, L.; Sheu, D.; Lin, C. Lemon ascorbate peroxidase: cDNA cloning and biochemical characterization (2012), Bot. Stud., 53, 9-17.
[Kausar 2012] Kausar, R.; Hossain, Z.; Makino, T.; Komatsu, S. Characterization of ascorbate peroxidase in soybean under flooding and drought stresses (2012), Mol. Biol. Rep., 39, 10573-10579.
[Bhatt 2013] Bhatt, D.; Saxena, S.C.; Jain, S.; Dobriyal, A.K.; Majee, M.; Arora, S. Cloning, expression and functional validation of drought inducible ascorbate peroxidase (Ec-apx1) from Eleusine coracana (2013), Mol. Biol. Rep., 40, 1155-1165.
[Kovacs 2013] Kovacs, F.A.; Sarath, G.; Woodworth, K.; Twigg, P.; Tobias, C.M. Abolishing activity against ascorbate in a cytosolic ascorbate peroxidase from switchgrass (2013), Phytochemistry, 94, 45-52.
[Dunajska-Ordak 2013] Dunajska-Ordak, K.; Skorupa-Klaput, M.; Kurnik, K.; Tretyn, A.; Tyburski, J. Cloning and expression analysis of a gene encoding for ascorbate peroxidase and responsive to salt stress in beet (Beta vulgaris) (2013), Plant Mol. Biol. Rep., 32, 162-175.
[Hwang 2016] Hwang, J.; Espenshade, P.J. Proximity-dependent biotin labelling in yeast using the engineered ascorbate peroxidase APEX2 (2016), Biochem. J., 473, 2463-2469 .
[Chen 2015b] Chen, C.L.; Hu, Y.; Udeshi, N.D.; Lau, T.Y.; Wirtz-Peitz, F.; He, L.; Ting, A.Y.; Carr, S.A.; Perrimon, N. Proteomic mapping in live Drosophila tissues using an engineered ascorbate peroxidase (2015), Proc. Natl. Acad. Sci. USA, 112, 12093-12098 .
[Xiao 2021] Xiao, L.; Jiang, G.; Yan, H.; Lai, H.; Su, X.; Jiang, Y.; Duan, X. Methionine sulfoxide reductase B regulates the activity of ascorbate peroxidase of banana fruit (2021), Antioxidants (Basel), 10, 310 .
[Liu 2019] Liu, J.X.; Feng, K.; Duan, A.Q.; Li, H.; Yang, Q.Q.; Xu, Z.S.; Xiong, A.S. Isolation, purification and characterization of an ascorbate peroxidase from celery and overexpression of the AgAPX1 gene enhanced ascorbate content and drought tolerance in Arabidopsis (2019), BMC Plant Biol., 19, 488 .
[Onele 2021] Onele, A.; Chasov, A.; Viktorova, L.; Minibayeva, F.; Beckett, R. Characterization and expression analysis of ascorbate peroxidase from the moss Dicranum scoparium during abiotic stresses (2021), Bryologist, 124, 68-84 .
[Kaur 2021] Kaur, S.; Prakash, P.; Bak, D.H.; Hong, S.H.; Cho, C.; Chung, M.S.; Kim, J.H.; Lee, S.; Bai, H.W.; Lee, S.Y.; Chung, B.Y.; Lee, S.S. Regulation of dual activity of ascorbate peroxidase 1 from Arabidopsis thaliana by conformational changes and posttranslational modifications (2021), Front. Plant Sci., 12, 678111 .
[Hitomi 2020] Hitomi, S.; Kokabu, S.; Matsumoto, K.; Shoji, Y.; Ujihara, I.; Ono, K. Expression of ascorbate peroxidase derived from Cyanidioschyzon merolae in mammalian cells (2020), In Vivo, 34, 2437-2441 .
[Yadav 2019] Yadav, K.S.; Yadav, P.; Sharma, S.; Khare, S.K. Role of Musa paradisiaca ascorbate peroxidase in the transformation of methyl phenyl sulfide to its sulfoxide (2019), Int. J. Biol. Macromol., 122, 962-968 .
[Li 2021] Li, C.; Liu, Y.; Liu, X.; Mai, K.K.K.; Li, J.; Guo, X.; Zhang, C.; Li, H.; Kang, B.H.; Hwang, I.; Lu, H. Chloroplast thylakoid ascorbate peroxidase PtotAPX plays a key role in chloroplast development by decreasing hydrogen peroxide in Populus tomentosa (2021), J. Exp. Bot., 72, 4333-4354 .
[Ma 2019] Ma, W.; Yang, Y. Cloning, expression and purification of an ascorbate peroxidase gene from Rhus chinensis (2019), J. Plant Biochem. Biotechnol., 28, 223-229 .
[Skodova-Sverakova 2020] Skodova-Sverakova, I.; Zahonova, K.; Buckova, B.; Fuessy, Z.; Yurchenko, V.; Lukes, J. Catalase and ascorbate peroxidase in Euglenozoan protists (2020), Pathogens, 9, 317 .
[Chen 2021] Chen, C.; Galon, Y.; Rahmati Ishka, M.; Malihi, S.; Shimanovsky, V.; Twito, S.; Rath, A.; Vatamaniuk, O.K.; Miller, G. Ascrobate peroxidase6 delays the onset of age-dependent leaf senescence (2021), Plant Physiol., 185, 441-456 .
[Li 2020] Li, H.; Liu, J.X.; Wang, Y.; Zhuang, J. The ascorbate peroxidase 1 regulates ascorbic acid metabolism in fresh-cut leaves of tea plant during postharvest storage under light/dark conditions (2020), Plant Sci., 296, 110500 .
[Ma 2021] Ma, Y.; Ren, X.; Liang, C. Exogenous Ca2+ enhances antioxidant defense in rice to simulated acid rain by regulating ascorbate peroxidase and glutathione reductase (2021), Planta, 254, 41 .
[Wu 2019] Wu, B.; Wang, B. Comparative analysis of ascorbate peroxidases (APXs) from selected plants with a special focus on Oryza sativa employing public databases (2019), PLoS ONE, 14, e0226543 .